Category: Saliva
Organism: Homo sapiens
Source: Vesiclepedia, tissue

Members (448):
1. 2, A2ML1, ABHD14B, ACTA1, ACTB, ACTG1, ACTN1, ACTN4, ACTR2, ADAMTS3, ADGRG2, AEBP1, AGRN, AHNAK, AKR1A1, ALB, ALDH1A1, ALDOA, AMY1A, AMY1B, AMY1C, AMY2A, ANGPT1, ANGPTL1, ANO1, ANO6, ANPEP, ANXA1, ANXA2, ANXA3, ANXA4, ANXA5, ANXA6, ANXA7, APLP2, APOA1, APOA2, APP, AQP5, ARF1, ARHGAP23, ARHGEF10L, ATP1A1, ATP5F1B, ATP6AP2, ATP6V0A4, ATP6V0D1, ATP6V1A, ATP6V1B1, ATP6V1B2
2. ATP6V1D, ATP6V1E1, ATP6V1F, ATP6V1H, AZGP1, B2M, B3GAT3, B4GALT1, B4GALT3, BLOC1S5, BMP3, BPIFA1, BPIFA2, BPIFB1, BPIFB2, BROX, C1GALT1C1, C1QTNF1, C1QTNF3, C4B, C5orf46, CA6, CAB39, CALM1, CALM2, CALM3, CALR, CAP1, CAPN1, CAPN2, CAPNS1, CAPZB, CARMIL1, CBR1, CCL28, CD14, CD44, CD55, CD59, CD63, CD81, CD82, CD9, CDC42, CEACAM1, CES3, CFL1, CHID1, CHST14, CLCA4
3. CLTC, CLU, CNP, COL18A1, COL3A1, COL6A1, COL6A2, COPA, CORO1B, CPD, CPNE3, CRISPLD1, CRNN, CST3, CST4, CST5, CSTB, CTNNB1, CTNND1, CTSB, CTSC, CYB5R1, DAG1, DDR1, DDX23, DDX3X, DEFA1B, DMBT1, DNAJB9, DNAJC3, DOP1B, DPP4, DSC2, DSG2, DSP, DUOX2, DYNC1H1, ECM1, EEF1A1, EEF2, EFEMP2, EHD1, EIF4G1, ELANE, ELAPOR1, ENO1, ENPP3, EPS8L2, ERAP1, ERP44
4. ESD, EVPL, EXT2, F11R, FAM20A, FAM20C, FAM3B, FAT2, FOLH1, FOLR1, FURIN, FUT2, FUT3, FUT6, FUT8, FXYD3, GAL3ST4, GALNT4, GANAB, GAPDH, GBP6, GCNT3, GDI2, GLRX, GMDS, GNA11, GNAI2, GNAQ, GNAS, GNB1, GNB2, GNPDA1, GNPTG, GOT1, GPC1, GPC4, GPI, GPRC5A, GPRC5B, GPX3, GSN, GSTK1, GSTP1, H2AC18, H2AC4, H2BC21, H3C15, H4C4, HLA-A, HLA-B
5. HLA-DRA, HLA-DRB5, HSP90AA1, HSP90B1, HSPA13, HSPA1A, HSPA1B, HSPA5, HSPA6, HSPA8, HSPB1, HSPG2, HTRA1, HYOU1, IGHA1, IGHA2, IGHM, IGKC, IGKV1-5, IGKV3-20, IGKV3D-15, IGKV4-1, IGLV1-44, IGLV2-11, IGSF8, IQGAP1, IST1, ITGB2, ITGB4, ITM2B, ITM2C, IVL, JCHAIN, JUP, KPRP, KRT1, KRT10, KRT12, KRT13, KRT14, KRT15, KRT16, KRT17, KRT18, KRT19, KRT2, KRT4, KRT5, KRT6A, KRT6B
6. KRT73, KRT78, KRT79, KRT8, KRT9, LAMA4, LAMA5, LAMB2, LAMC1, LGALS3, LGALS3BP, LGALS7B, LHFPL2, LMAN1, LOXL4, LPO, LRRC26, LSR, LTBP3, LTF, LYZ, MAN1A2, MAN2A1, MELTF, MEST, METRNL, MFGE8, MGAT1, MGAT4A, MGP, MOGS, MPO, MSN, MUC1, MUC16, MUC4, MUC5AC, MUC5B, MUC7, MVP, MYH9, MYO1B, MYO1C, MYO1D, NCCRP1, NDRG2, NEU1, NHERF1, NIBAN1, NME1
7. NME2, NPNT, NUCB1, NUCB2, NUDT9, NXPE4, OLFM4, OS9, P4HB, PAM, PARK7, PCDHGB5, PDCD6IP, PDGFC, PDIA3, PEBP1, PFKL, PFN1, PGK1, PHGDH, PIGR, PIP, PKM, PLCB1, PLD3, PLEC, PLG, PLOD1, PLOD2, PLOD3, PLTP, PON3, PPIA, PPIB, PPL, PPM1L, PPP1CB, PRDX1, PRDX2, PRDX4, PRDX5, PRELP, PROM1, PROM2, PRR27, PRSS2, PRSS23, PRSS8, PTPRF, RAB22A
8. RAB27B, RAB5C, RACGAP1, RALA, RAP1B, RARRES1, RDX, RHOC, RIPOR1, RNPEP, RPS27A, S100A11, S100A14, S100A16, S100A6, S100A8, S100A9, SAA1, SAA2, SBSN, SCGB3A1, SCPEP1, SDC4, SDCBP, SDF4, SELENOP, SEMA3G, SFRP1, SLC12A2, SLC15A2, SLC20A2, SLC26A9, SLC37A2, SLC3A2, SLC5A5, SLC6A14, SLC9A1, SLK, SLPI, SPRR3, SRPRA, ST3GAL1, ST3GAL6, STAU1, STOM, STXBP2, TACSTD2, TAGLN2, TGFBI, TGFBR3
9. TGM1, TGM3, THBS1, THSD4, TINAGL1, TM9SF2, TMEM109, TMEM59, TMPRSS11B, TMPRSS2, TNFSF10, TNFSF12, TNFSF13, TOR1A, TOR1B, TOR3A, TPI1, TPRG1L, TSG101, TSPAN6, TTC17, TUBA1A, TUBA4A, TUBB, TWF2, TXNDC16, TXNDC5, UBA1, UBB, UBC, UGGT1, UXS1, VAT1, VPS28, VPS4A, VTA1, VTN, VWA1, VWA2, WDR1, YES1, YWHAB, YWHAE, YWHAG, YWHAH, YWHAQ, YWHAZ, ZG16B